Pathway: L-valine degradation
Organism: Mesocricetus auratus (Golden hamster)

Class: Amino-acid degradation

Member: 3-hydroxyisobutyrate dehydrogenase, mitochondrial, gene HIBADH, UniProt P86199, EC 1.1.1.31
  3-hydroxy-2-methylpropanoate + NAD(+) = 2-methyl-3-oxopropanoate + NADH + H(+) [RHEA:17681]
  Location: Mitochondrion
